SCARF1
Organism: Homo sapiens
Protein name: Scavenger receptor class F member 1

Ligands in cell-cell communication lists:
CALR (Calreticulin): listed by CellTalkDB, Cellinker (via LIANA), ConnectomeDB2025, EMBRACE (via LIANA), HPMR (via LIANA), LIANA consensus, LRdb, NicheNet v1, NicheNet v2, OmniPath ligrecextra, Ramilowski 2015, Raredon 2019, connectomeDB2020, iTALK; secreted ligand; inferred from the human pair; literature supported; stimulation; Intracellular trafficking; PMID 15371419
APOB (Apolipoprotein B-100): listed by NicheNet v1; predicted
HSP90B1 (Endoplasmin): listed by ConnectomeDB2025; inferred from the human pair; PMID 15371419